MNXR159741: Acetylation of 3-Methoxy-Tyrosine

Reaction: 3-O-methyl-L-dopa (MNXM10073) + acetyl-CoA (MNXM1104266) = N-Acetylvanilalanine (MNXM63589) + CoA (MNXM727276)
Mass and charge balanced.

The same reaction in each source database:
- BiGG NACVANALAm (Acetylation of 3-Methoxy-Tyrosine): Coenzyme A + H+ + N-Acetylvanilalanine = Acetyl-CoA + 3-O-methyldopa
- VMH NACVANALAm: Acetyl-CoA + 3-O-methyldopa => h + Coenzyme A + N-Acetylvanilalanine
